Organism: Homo sapiens

Receptors in cell-cell communication lists:
1. APP (Amyloid-beta precursor protein): listed by Cellinker (via LIANA); most lists have ligand and receptor the other way round

Ligand: LRP1
Protein name: Prolow-density lipoprotein receptor-related protein 1